MNXR161286: Phospholipid: diacylglycerol acyltransferase (16:1(9Z)/20:5(5Z,8Z,11Z,14Z,17Z)/18:3(6Z,9Z,12Z))

Reaction: 1,2-Diacyl-sn-glycerol(16:1(9Z)/20:5(5Z,8Z,11Z,14Z,17Z)) (MNXM1091529) + Phosphatidylethanolamine(18:0/18:3(6Z,9Z,12Z)) (MNXM1093871) = Triacylglycerol (16:1(9Z)/20:5(5Z,8Z,11Z,14Z,17Z)/18:3(6Z,9Z,12Z)) (MNXM1094208) + 1-octadecanoyl-sn-glycero-3-phosphoethanolamine (MNXM722840)
Not balanced or not checked.

The same reaction in each source database:
- BiGG PLDAGAT_HDE_EPA_GLNA_PE_12_c (Phospholipid: diacylglycerol acyltransferase (16:1(9Z)/20:5(5Z,8Z,11Z,14Z,17Z)/18:3(6Z,9Z,12Z))): 1-Acyl-sn-glycero-3-phosphoethanolamine (n-C18:0) + Triacylglycerol (16:1(9Z)/20:5(5Z,8Z,11Z,14Z,17Z)/18:3(6Z,9Z,12Z)) = 1,2-Diacyl-sn-glycerol(16:1(9Z)/20:5(5Z,8Z,11Z,14Z,17Z)) + Phosphatidylethanolamine(18:0/18:3(6Z,9Z,12Z))
